Possible Homo sapiens genes, matched automatically to the figure's text: MYC, TIGAR, F2, CIT, MT-TA
Possible Mus musculus genes, matched automatically to the figure's text: Myc, ras, Tigar, F2, Cit, mt-Ta

Caption: The major biosynthetic activities used by proliferating tumor cells (synthesis of proteins, nucleic acids and lipids) are outlined in boxes. Supporting pathways, including glycolysis, the oxidative and non-oxidative arms of the pentose phosphate pathway, mitochondrial glutamine metabolism and the TCA cycle are also shown. Alternative metabolic pathways normally used during nutrient deprivation and suppressed during cell proliferation (β-oxidation of fatty acids, autophagy) are indicated by dashed lines. Selected effects of p53, Myc, Ras and the PI3K/Akt/mTOR signaling system (boxed P) are indicated; black symbols indicate supression and white symbols indicate activation. In the case of p53, loss of function mutations in tumor cells have the opposite of the effect shown here (e.g. glucose uptake and glycolysis are no longer suppressed by p53 activity). Abbreviations: Glc, glucose; G6P, glucose-6-phosphate; F6P, fructose-6-phosphate; F1,6biP, fructose-1,6-bisphosphate; F2,6biP, fructose-2,6-bisphosphate; GA3P, glyceraldehyde 3-phosphate; Pyr, pyruvate; Lac, lactate; R5P, ribose-5-phosphate; PRPP, 5-phosphoribosyl pyrophosphate; Ser, serine; Gly, glycine; Ac-CoA, acetyl-CoA; Cit, citrate; α-KG, α-ketoglutarate; Succ, succinate; OAA, oxaloacetate; Mal-CoA, malonyl-CoA; Gln, glutamine; Glu, glutamate, NH4+, ammonia; TIGAR, TP53-induced glycolysis and apoptosis regulator; PFK1, phosphofructokinase-1; PGAM, phosphoglycerate mutase; SHMT, serine hydroxymethyltransferase.
Paper: Is cancer a disease of abnormal cellular metabolism?. Ralph J. DeBerardinis. Genet Med. ;10(11):767-777. PMC2782690, F3
Pathway figure: Is cancer a disease of abnormal cellular metabolism?
